Microenvironment-dependent cues trigger miRNA-regulated feedback loop to facilitate the EMT/MET switch
Microenvironment-dependent cues trigger miRNA-regulated feedback loop to facilitate the EMT/MET switch. Julienne L. Carstens, et al. J Clin Invest. 2014 Apr 1;124(4):1458-1460. PMC3973103, F1

The complex milieu of primary colorectal cancer is mainly characterized by the presence of tumor epithelial cells, cancer-associated fibroblasts (CAF), vasculature, and cells of the immune system that interact and support each other in promoting tumor growth and local invasion. The inflammatory microenvironment, through its major mediator IL-6, triggers the activation of the IL-6R–mediated IL-6/STAT3 pathway, which represses the expression of miR-34a, thus inhibiting the miR-34a–mediated suppression of SNAIL. Therefore, the activation of the loop by IL-6–induced EMT, through its downstream effector SNAIL, shifts the cellular phenotype toward a mesenchymal state that is advantageous for the invasion, intravasation, and extravasation steps of the metastatic cascade. Conversely, the inactivation of this loop at the site of the metastatic colonization (i.e., lungs) aids in switching back to an epithelial state, namely MET, allowing for the outgrowth of metastatic nodules.
